Lipid metabolic reprogramming in TNBC
Therapeutic Potential of Tumor Metabolic Reprogramming in Triple-Negative Breast Cancer. Gyöngyi Munkácsy, et al. Int J Mol Sci. 2023 Apr;24(8). PMC10138520, F5

Lipid metabolic reprogramming in TNBC. The key lipogenic enzyme acetyl-CoA carboxylase (ACC) irreversibly catalyzes acetyl-CoA to malonyl-CoA in the mitochondrial membrane, which is an inhibitor of CPT1 and FAO. FAO flux in TNBC is promoted by downregulated ACC, which may also be caused by AMPK (AMP-activated protein kinase) signaling. The resulting increase in cellular acetyl-CoA promotes EMT-inducing Smad2 (SMAD Family Member 2) acetylation and ultimately, activation of EMT pathways and metastasis. Upregulated AKR1B1 in TNBC activates the NF-κB (nuclear factor kappa B) signaling through its accumulated metabolite PGF, which leads to the overexpression of Twist2 and enhances cancer stem cell (CSC) properties in TNBC. Higher asparagine levels are associated with less metastatic potential in TNBC by activation of Twist1 molecule through downregulation of the inhibitor asparaginase.

Candidate Homo sapiens genes, from OCR of the figure and alias matching: TWIST2, SMAD2, PGF, AKR1B1, TWIST1, FAS
